# TRB (T cell receptor beta locus)

Organism: Homo sapiens
Source: OmniPath curated transcription factor targets

Targets, with the resources that list them (12):
- CCND1 (cyclin D1): KEGG
- CTNNB1 (catenin beta 1): KEGG
- DSC1 (desmocollin 1): KEGG
- GATA4 (GATA binding protein 4): KEGG
- HIF1A (hypoxia inducible factor 1 subunit alpha): KEGG
- MYH6 (myosin heavy chain 6): KEGG
- PLB1 (phospholipase B1): KEGG
- PLN (phospholamban): KEGG
- RCAN1 (regulator of calcineurin 1): KEGG
- RCN1 (reticulocalbin 1): KEGG
- SETD2 (SET domain containing 2, histone lysine methyltransferase): KEGG
- WNT4 (Wnt family member 4): KEGG
